Pathway figure: Systems network of AD-associated genes, with key genes highlighted in larger circles
Paper: Advancements in multi-omics research to address challenges in Alzheimer’s disease: a systems biology approach utilizing molecular biomarkers and innovative strategies. Madison Cardillo, et al. Front Aging Neurosci. 2025;17(NA). PMC12325291, F2
Candidate Homo sapiens genes, from OCR of the figure and alias matching: APOA4, MAP2, APOA1, APOA5, CIB1, LRP8, PSEN1, TOMM40, APP, GRN, APBA3, FIG4, PKP4, NOTCH3, BACE1, APOE, FOXO4, CTNND2, PSEN2, APH1B, MED12, KAT2B, TNFRSF21, PSENEN

Caption: Systems network of AD-associated genes, with key genes highlighted in larger circles. Physical interactions and co-expression patterns are analyzed using a network prediction database. Red lines indicate physical interactions, purple lines represent co-expression, green lines denote genetic interactions, and blue lines signify pathway associations or colocalization within the same organelle. This network visualization offers insights into the complex molecular interplay underlying the pathology of Alzheimer’s disease
